cacnb1 (ZFIN:ZDB-GENE-040718-399)
Organism: Danio rerio
Type: Gene Ontology causal activity model

Annotated activities:
- cacnb1 acts causally upstream of or within voltage-gated calcium channel complex assembly [mutant phenotype: PMID 19008220]
- cacnb1 acts causally upstream of or within muscle contraction [mutant phenotype: PMID 16368137]
- cacnb1 has protein binding; input stac3 [physical interaction: PMID 23736855]
- cacnb1 has voltage-gated calcium channel activity [mutant phenotype: PMID 16286639]
Other statements:
- cacnb1 (contributes to voltage-gated calcium channel activity) [mutant phenotype: PMID 19008220]
- cacnb1 (located in membrane) [sequence similarity: PMID 16368137]
- cacnb1 (part of voltage-gated calcium channel complex) [direct assay: PMID 19008220]